A compound

Properties
  Formula: C17H14O5
  Exact mass: 298.0841
  Mol weight: 298.2901

Classification
  Lipids > PK  Polyketides > PK12 Flavonoids > PK1205 Isoflavonoids
  Phytochemical compounds > Flavonoids > Isoflavonoids > Isoflavones

This compound is Afrormosin.
KEGG compound C10199

Cross-references
  CAS: 550-79-8
  PubChem: 12385
  ChEBI: 2506
  LIPIDMAPS: LMPK12050100
  KNApSAcK: C00002507
  3DMET: B03630
  NIKKAJI: J11.553C
